# HLA-DRB5
Organism: Homo sapiens
Identifier: Q30154
Protein name: HLA class II histocompatibility antigen, DR beta 5 chain

Regulation collected from pathway and interaction resources:
1. CIITA (MHC class II transactivator) induces transcription of HLA-DRB5 [SIGNOR, TRRUST; PMID 10886240]
2. RFX5 (DNA-binding protein RFX5) induces transcription of HLA-DRB5 [ENCODE-proximal, KEGG, TRRUST, DoRothEA confidence A; PMID 11258423]
3. RFXANK (DNA-binding protein RFXANK) induces transcription of HLA-DRB5 [TRRUST; PMID 11258423]
4. RFXAP (Regulatory factor X-associated protein) induces transcription of HLA-DRB5 [TRRUST; PMID 11258423]
5. Binding partners, no direction known: HLA-DRA [HINT, HPRD, Macrophage, SPIKE; PMID 11080454, 11163233, 12244309, 16079912, 33961781, 16189514]

Intercellular roles and location: cell surface, cell surface ligand, extracellular, intracellular, ligand, plasma membrane, plasma membrane transmembrane, transmembrane, transmembrane predicted